Left side:
- itaconate [itaconate(2−)]: CHEBI:17240; formula C5H4O4, charge -2; SMILES C=C(CC(=O)[O-])C(=O)[O-]
- L-cysteinyl-[protein]: GENERIC:10131; reactive part L-cysteine residue (CHEBI:29950)
Right side:
- S-(2,3-dicarboxypropyl)-L-cysteinyl-[protein]: GENERIC:15737; reactive part S-(2,3-dicarboxypropyl)-L-cysteine residue (CHEBI:144095)
Reaction SMILES (left to right): C=C(CC(=O)[O-])C(=O)[O-].*N[C@@H](CS)C(*)=O>>*N[C@@H](CSCC(CC(=O)[O-])C(=O)[O-])C(*)=O
Status: approved, chemically balanced.

Literature: PMID:29590092

These participants make up RHEA:61028: itaconate + L-cysteinyl-[protein] = S-(2,3-dicarboxypropyl)-L-cysteinyl-[protein]
Comment: This reaction can occur spontaneously. Itaconate contains an electrophilic alpha,beta-unsaturated carboxylic acid that could potentially alkylate protein cysteine residues by a Michael addition to form a 2,3-dicarboxypropyl adduct [PMID:29590092].
